Nitric Oxide
Sus scrofa, Comparative Toxicogenomics Database, MeSH D009569

Nitric Oxide affects the activity of protein:
- AGT (PMID 21127344)

Nitric Oxide results in decreased expression of mRNA:
- CAPN1 (PMID 9728040)

Nitric Oxide results in decreased activity of protein:
- NOS3 (PMID 10823391)

Interactions in context:
- ACE protein inhibits the reaction [KNG1 protein results in increased abundance of Nitric Oxide] (PMID 12672649)
- Nitric Oxide results in increased phosphorylation of and results in decreased activity of BCL2 protein (PMID 16039061)
- EDN1 protein results in increased abundance of Nitric Oxide (PMID 12672649)
- Nitric Oxide deficiency inhibits the reaction [Clofibrate results in decreased expression of EDN1 protein] (PMID 17105827)
- KNG1 protein results in increased abundance of Nitric Oxide (PMID 12672649)
- Resveratrol inhibits the reaction [NOS2 protein results in increased chemical synthesis of Nitric Oxide] (PMID 20825639)
- TXNRD1 protein inhibits the reaction [Nitric Oxide results in decreased activity of NOS3 protein] (PMID 8810647)
- TAC1 protein results in increased abundance of Nitric Oxide (PMID 12672649)

Effects on cell and tissue processes:
- Nitric Oxide results in decreased apoptotic process, in Lung, Epithelial Cells (PMID 10565465)
- [Cadmium affects nitric oxide metabolic process] which results in increased abundance of Nitric Oxide, in Testis (PMID 39630331)
- mogroside V inhibits the reaction [[Particulate Matter affects nitric oxide metabolic process] which results in increased abundance of Nitric Oxide], in Macrophages, Alveolar, Cell Line, Intracellular Space (PMID 35134483)
- [Particulate Matter affects nitric oxide metabolic process] which results in increased abundance of Nitric Oxide, in Macrophages, Alveolar, Cell Line, Intracellular Space (PMID 35134483)
- Nitric Oxide results in increased vasodilation, in Pulmonary Artery (PMID 11956051)
